A drug

[Properties]
* Formula: C21H25ClN2O3
* Exact mass: 388.1554
* Mol weight: 388.8878

[Efficacy]
* Treatment of ocular itching, Antihistaminic

[Targets]
* H1-receptor antagonist

[Pathways of the targets]
* Calcium signaling pathway (hsa04020)
* Neuroactive ligand-receptor interaction (hsa04080)

Name of this drug: Bepotastine (USAN/INN)
KEGG drug D09705

[Classification]
* USP drug classification > Ophthalmic Agents > Ophthalmic Anti-allergy Agents > Bepotastine
* Target-based classification of drugs > G Protein-coupled receptors > Rhodopsin family > Histamine > H1-receptor > Bepotastine

[Comment]
* second-generation antihistamine drug

[Cross-references]
* CAS:
* 125602-71-3
* PubChem:
* LigandBox:
